juniperonate biosynthesis

9 reactions in ModelSEED biochemistry, ordered through shared intermediates.

1. RXN-12994.c (rxn23297): H+ + 3-oxo-eicosatrienoyl [acp] + NADH-P-OR-NOP <=> 3-hydroxy-eicosatrienoyl [acp] + NAD-P-OR-NOP. EC 1.1.1.100
2. RXN-13001.c (rxn23304): 3-hydroxy-eicosatrienoyl [acp] <=> H2O + eicosatrienoyl-2-enoyl [acp]. EC 4.2.1.-
3. RXN-12997.c (rxn23300): NADH + H+ + eicosatrienoyl-2-enoyl [acp] <=> NAD + EICOSATRIENOYL-ACP. EC 1.3.1.-
4. unnamed reaction (rxn40562): NAD-P-OR-NOP + 3-hydroxy-eicosatrienoyl-CoA <=> H+ + NADH-P-OR-NOP + 3-oxo-eicosatrienoyl-CoA. EC 1.1.1.330
5. unnamed reaction (rxn44578): H+ + Malonyl-CoA + alpha-Linolenoyl-CoA <=> CoA + CO2 + 3-oxo-eicosatrienoyl-CoA
6. unnamed reaction (rxn40580): 3-hydroxy-eicosatrienoyl-CoA <=> H2O + (2E,11Z,14Z,17Z)-eicosatetraenoyl-CoA. EC 4.2.1.134; dG'0 0.6 +/- 0.4 kcal/mol (eQuilibrator)
7. unnamed reaction (rxn42433): NADH + H+ + (2E,11Z,14Z,17Z)-eicosatetraenoyl-CoA => NAD + (11Z,14Z,17Z)-icosa-11,14,17-trienoyl-CoA. dG'0 -15.5 +/- 0.4 kcal/mol (eQuilibrator)
8. RXN-11678.c (rxn22046): O2 + (11Z,14Z,17Z)-icosa-11,14,17-trienoyl-CoA + Donor-H2 <=> 2 H2O + Acceptor + (5Z,11Z,14Z,17Z)-icosa-5,11,14,17-tetraenoyl-CoA
9. unnamed reaction (rxn48528): O2 + 2 H+ + (11Z,14Z,17Z)-icosa-11,14,17-trienoyl-CoA + 2 FERROCYTOCHROME-B5 <=> 2 H2O + (5Z,11Z,14Z,17Z)-icosa-5,11,14,17-tetraenoyl-CoA + 2 FERRICYTOCHROME-B5

Classes: Polyunsaturated Fatty Acid Biosynthesis; Unsaturated Fatty Acid Biosynthesis; Fatty Acid Biosynthesis; Fatty Acid and Lipid Biosynthesis